Pathway figure: Golgi resident proteins and membrane trafficking pathway
Paper: The role of the Golgi apparatus in disease (Review). Jianyang Liu, et al. Int J Mol Med. 2021 Apr;47(4):38. PMC7891830, F2
Candidate Homo sapiens genes, from OCR of the figure and alias matching: ATP2C1, FGD1, ARFGEF2, CGN, TRAPPC2

Caption: Golgi resident proteins and membrane trafficking pathway. The main membrane trafficking pathways are included. Newly synthesized proteins enter the ER and are sorted into budding vesicles that are dependent on the COPII. Vesicles move to the ERGIC and forward to the CGN and the trans-Golgi cisternae. Finally, vesicles reach the TGN and cargos sort to their final destinations such as lysosomes, endosomes or the plasma membrane. Different mutation in Golgi resident proteins affect different membrane trafficking pathway: i) GM130, Giantin, Fukutin, Dymeclin and SCYL1BP1 (involving anterograde trafficking); ii) COGs (involving retrograde trafficking); iii) TRAPPC2 and GMAP-210 (involving ER to ERGIC); iv) FGD1, ATP2C1 and ARFGEF2 (involving TGN to plasma membrane); and v) COGs, DENND5A and BICD (involving endosome to TGN).
